Organism: Brucella anthropi (strain ATCC 49188 / DSM 6882 / CCUG 24695 / JCM 21032 / LMG 3331 / NBRC 15819 / NCTC 12168 / Alc 37) (Ochrobactrum anthropi)

Sub-pathway: 5-amino-1-(5-phospho-D-ribosyl)imidazole from N(2)-formyl-N(1)-(5-phospho-D-ribosyl)glycinamide
Step 1 of 2: Phosphoribosylformylglycinamidine synthase subunit PurL, gene purL (Oant_2389), UniProt A6X1J9, EC 6.3.5.3
  N(2)-formyl-N(1)-(5-phospho-beta-D-ribosyl)glycinamide + L-glutamine + ATP + H2O = 2-formamido-N(1)-(5-O-phospho-beta-D-ribosyl)acetamidine + L-glutamate + ADP + phosphate + H(+) [RHEA:17129]
  Location: Cytoplasm
  Function: Part of the phosphoribosylformylglycinamidine synthase complex involved in the purines biosynthetic pathway. Catalyzes the ATP-dependent conversion of formylglycinamide ribonucleotide (FGAR) and glutamine to yield formylglycinamidine ribonucleotide (FGAM) and glutamate. The FGAM synthase complex is composed of three subunits. PurQ produces an ammonia molecule by converting glutamine to glutamate. PurL transfers the ammonia molecule to FGAR to form FGAM in an ATP-dependent manner. PurS interacts with PurQ and PurL and is thought to assist in the transfer of the ammonia molecule from PurQ to PurL.
  Evidence for the pathway: by sequence model
Step 2 of 2: Phosphoribosylformylglycinamidine cyclo-ligase, gene purM (Oant_2576), UniProt A6X235, EC 6.3.3.1
  2-formamido-N(1)-(5-O-phospho-beta-D-ribosyl)acetamidine + ATP = 5-amino-1-(5-phospho-beta-D-ribosyl)imidazole + ADP + phosphate + H(+) [RHEA:23032]
  Location: Cytoplasm
  Evidence for the pathway: by sequence model

Sub-pathway: 5-amino-1-(5-phospho-D-ribosyl)imidazole-4-carboxamide from 5-amino-1-(5-phospho-D-ribosyl)imidazole-4-carboxylate
Step 1 of 2: Phosphoribosylaminoimidazole-succinocarboxamide synthase, gene purC (Oant_2382), UniProt A6X1J2, EC 6.3.2.6
  5-amino-1-(5-phospho-D-ribosyl)imidazole-4-carboxylate + L-aspartate + ATP = (2S)-2-[5-amino-1-(5-phospho-beta-D-ribosyl)imidazole-4-carboxamido]succinate + ADP + phosphate + 2 H(+) [RHEA:22628]
  Evidence for the pathway: by sequence model

Sub-pathway: 5-formamido-1-(5-phospho-D-ribosyl)imidazole-4-carboxamide from 5-amino-1-(5-phospho-D-ribosyl)imidazole-4-carboxamide (10-formyl THF route)
Step 1 of 1: Bifunctional purine biosynthesis protein PurH, gene purH (Oant_1087), UniProt A6WXV3, EC 2.1.2.3, 3.5.4.10
  (6R)-10-formyltetrahydrofolate + 5-amino-1-(5-phospho-beta-D-ribosyl)imidazole-4-carboxamide = 5-formamido-1-(5-phospho-D-ribosyl)imidazole-4-carboxamide + (6S)-5,6,7,8-tetrahydrofolate [RHEA:22192]
  IMP + H2O = 5-formamido-1-(5-phospho-D-ribosyl)imidazole-4-carboxamide [RHEA:18445]
  Evidence for the pathway: by sequence model

Sub-pathway: IMP from 5-formamido-1-(5-phospho-D-ribosyl)imidazole-4-carboxamide
Step 1 of 1: Bifunctional purine biosynthesis protein PurH, gene purH (Oant_1087), UniProt A6WXV3, EC 2.1.2.3, 3.5.4.10
  (6R)-10-formyltetrahydrofolate + 5-amino-1-(5-phospho-beta-D-ribosyl)imidazole-4-carboxamide = 5-formamido-1-(5-phospho-D-ribosyl)imidazole-4-carboxamide + (6S)-5,6,7,8-tetrahydrofolate [RHEA:22192]
  IMP + H2O = 5-formamido-1-(5-phospho-D-ribosyl)imidazole-4-carboxamide [RHEA:18445]
  Evidence for the pathway: by sequence model

Pathway: IMP biosynthesis via de novo pathway (purine metabolism) in Brucella anthropi (strain ATCC 49188 / DSM 6882 / CCUG 24695 / JCM 21032 / LMG 3331 / NBRC 15819 / NCTC 12168 / Alc 37) (Ochrobactrum anthropi).
